NFATC4: innate immunity interactions
Curated in InnateDB. Organism: Homo sapiens.

NFATC4 directly interacts with TNF promoter (direct interaction; TNF DNA). electrophoretic mobility shift assay, PMID 16027109